Rapamycin regulates lifespan primarily through the mTOR signaling pathway
Aging and age‐related diseases: from mechanisms to therapeutic strategies. Zhe Li, et al. Biogerontology. 2021 Jan 27 :1-23. PMC7838467, F2

Rapamycin regulates lifespan primarily through the mTOR signaling pathway. mTOR exists mainly in two functionally distinct complexes termed mTORC1 and mTORC2. Rapamycin inhibits mTORC1 on an intermittent basis, while long-term administration also inhibits mTORC2 in most tissues. Inhibition of mTORC1 promotes protein and nucleotide synthesis as well as autophagy responses, while also reducing cellular stress responses. These effects of rapamycin may promote longevity. In contrast, inhibition of mTORC2 leads to metabolic dysfunction and reduced lifespan, but the exact mechanism is unclear
